A mathematical model

Component membrane
  values: V = -71.5535 millivolt, R = 8314.47 joule per kilomole kelvin, T = 310 kelvin, F = 96485.3 coulomb per mole, C = 4e-05 microF, stim_start = 0.1 second, stim_end = 99999 second, stim_period = 1 second, stim_duration = 0.001 second, stim_amplitude = -2 nanoA
  i_Stim = {stim_amplitude if time >= stim_start and time <= stim_end and time - stim_start - floor((time - stim_start) / stim_period) * stim_period <= stim_duration; otherwise 0}
  RTONF = R * T / F
  d(V)/dtime = (-(i_Na + i_CaL + i_to + i_Kr + i_f + i_st + i_K1 + i_NaCa + i_p + i_b + i_ACh + i_Stim)) / C
Component hyperpolarising_activated_current
  values: g_f = 0 microS
  i_f = y * g_f * (V - (-30))
Component hyperpolarising_activated_current_y_gate
  values: y = 0.231893
  y_inf = 1 / (1 + exp((V + 83.19 - (-7.2) * ACh^0.69 / (1.26e-05^0.69 + ACh^0.69)) / 13.56))
  tau_y = 0.25 + 2 * exp((-(V + 70)^2) / 500)
  d(y)/dtime = (y_inf - y) / tau_y
Component rapid_delayed_rectifier_potassium_current
  values: g_Kr = 0.0015 microS
  E_K = RTONF * ln(Kc / Ki)
  i_Kr = g_Kr * (0.9 * paf + 0.1 * pas) * pik * (V - E_K)
Component rapid_delayed_rectifier_potassium_current_paf_gate
  values: paf = 0.000907827
  paf_infinity = 1 / (1 + exp((V + 10.22) / (-8.5)))
  tau_paf = 1 / (17 * exp(0.0398 * V) + 0.211 * exp((-0.051) * V))
  d(paf)/dtime = (paf_infinity - paf) / tau_paf
Component rapid_delayed_rectifier_potassium_current_pas_gate
  values: pas = 0.00289901
  pas_infinity = 1 / (1 + exp((V + 10.22) / (-8.5)))
  tau_pas = 0.33581 + 0.90673 * exp((-(V + 10)^2) / 988.05)
  d(pas)/dtime = (pas_infinity - pas) / tau_pas
Component rapid_delayed_rectifier_potassium_current_pik_gate
  values: pik = 0.98789
  pik_infinity = 1 / (1 + exp((V + 4.9) / 15.14)) * (1 - 0.3 * exp((-V^2) / 500))
  alpha_pik = 92.01 * exp((-0.0183) * V)
  beta_pik = 603.6 * exp(0.00942 * V)
  tau_pik = 1 / (alpha_pik + beta_pik)
  d(pik)/dtime = (pik_infinity - pik) / tau_pik
Component time_independent_potassium_current
  values: g_K1 = 0.0125 microS
  g_K1_prime = g_K1 * (0.5 + 0.5 / (1 + exp((V + 30) / 5)))
  i_K1 = g_K1_prime * (Kc / (Kc + 0.59))^3 * (V + 81.9) / (1 + exp(1.393 * (V + 81.9 + 3.6) / RTONF))
Component background_current
  values: g_b = 0.0018 microS, E_b = -52.5 millivolt
  i_b = g_b * (V - E_b)
Component sodium_potassium_pump
  values: I_p = 0.0246 nanoA
  i_p = I_p * (Nai / (5.64 + Nai))^3 * (Kc / (0.621 + Kc))^2 * 1.6 / (1.5 + exp((-(V + 60)) / 40))
Component sodium_calcium_exchange_current
  values: kNaCa = 5.916 nanoA, Qci = 0.1369, Qn = 0.4315, Qco = 0, Kci = 0.0207 millimolar, K1ni = 395.3 millimolar, K2ni = 2.289 millimolar, K3ni = 26.44 millimolar, Kcni = 26.44 millimolar, K3no = 4.663 millimolar, K1no = 1628 millimolar, K2no = 561.4 millimolar, Kco = 3.663 millimolar
  do = 1 + Cao / Kco * (1 + exp(Qco * V / RTONF)) + Nao / K1no + Nao^2 / (K1no * K2no) + Nao^3 / (K1no * K2no * K3no)
  k32 = exp(Qn * V / (2 * RTONF))
  k23 = (Nao^2 / (K1no * K2no) + Nao^3 / (K1no * K2no * K3no)) * exp((-Qn) * V / (2 * RTONF)) / do
  k21 = Cao / Kco * exp((-Qco) * V / RTONF) / do
  k34 = Nao / (K3no + Nao)
  di = 1 + Casub / Kci * (1 + exp((-Qci) * V / RTONF) + Nai / Kcni) + Nai / K1ni + Nai^2 / (K1ni * K2ni) + Nai^3 / (K1ni * K2ni * K3ni)
  k41 = exp((-Qn) * V / (2 * RTONF))
  k14 = (Nai^2 / (K1ni * K2ni) + Nai^3 / (K1ni * K2ni * K3ni)) * exp(Qn * V / (2 * RTONF)) / di
  k12 = Casub / Kci * exp((-Qci) * V / RTONF) / di
  k43 = Nai / (K3ni + Nai)
  x1 = k41 * k34 * (k23 + k21) + k21 * k32 * (k43 + k41)
  x2 = k32 * k43 * (k14 + k12) + k41 * k12 * (k34 + k32)
  x3 = k14 * k43 * (k23 + k21) + k12 * k23 * (k43 + k41)
  x4 = k23 * k34 * (k14 + k12) + k14 * k21 * (k34 + k32)
  i_NaCa = kNaCa * (x2 * k21 - x1 * k12) / (x1 + x2 + x3 + x4)
Component fast_sodium_current
  values: g_Na = 5e-07 microlitre per second
  E_Na = RTONF * ln(Nao / Nai)
  i_Na = g_Na * m^3 * (0.635 * h1 + 0.365 * h2) * Nao * V * F / RTONF * (exp((V - E_Na) / RTONF) - 1) / (exp(V / RTONF) - 1)
Component fast_sodium_current_m_gate
  values: m = 0.0104794, delta_m = 1e-05 millivolt
  E0_m = V + 44.4
  alpha_m = {(-460) * (-12.673) / exp(E0_m / (-12.673)) if abs(E0_m) < delta_m; otherwise (-460) * E0_m / (exp(E0_m / (-12.673)) - 1)}
  beta_m = 18400 * exp(E0_m / (-12.673))
  d(m)/dtime = alpha_m * (1 - m) - beta_m * m
Component fast_sodium_current_h1_gate
  values: h1 = 0.792211
  alpha_h1 = 44.9 * exp((V + 66.9) / (-5.57))
  beta_h1 = 1491 / (1 + 323.3 * exp((V + 94.6) / (-12.9)))
  h1_inf = alpha_h1 / (alpha_h1 + beta_h1)
  tau_h1 = 0.03 / (1 + exp((V + 40) / 6)) + 0.00035
  d(h1)/dtime = (h1_inf - h1) / tau_h1
Component fast_sodium_current_h2_gate
  values: h2 = 0.788348
  alpha_h2 = 44.9 * exp((V + 66.9) / (-5.57))
  beta_h2 = 1491 / (1 + 323.3 * exp((V + 94.6) / (-12.9)))
  h2_inf = alpha_h2 / (alpha_h2 + beta_h2)
  tau_h2 = 0.12 / (1 + exp((V + 60) / 2)) + 0.00295
  d(h2)/dtime = (h2_inf - h2) / tau_h2
Component L_type_calcium_current
  values: g_CaL = 0.0185 microS, E_CaL = 62.5 millivolt
  open_prob = d * (0.675 * f + 0.325 * f2)
  driving_term_ohmic = V - E_CaL
  i_CaL = g_CaL * open_prob * driving_term_ohmic
Component L_type_calcium_current_d_gate
  values: d = 3.22867e-05, act_shift = 0 millivolt, slope_factor_act = -6.61 millivolt
  alpha_d = (-26.12) * (V + 35) / (exp((V + 35) / (-2.5)) - 1) + (-78.11) * V / (exp((-0.208) * V) - 1)
  beta_d = 10.52 * (V - 5) / (exp(0.4 * (V - 5)) - 1)
  d_inf = 1 / (1 + exp((V - (-3.2 + act_shift)) / slope_factor_act))
  tau_d = 1 / (alpha_d + beta_d)
  d(d)/dtime = (d_inf - d) / tau_d
Component L_type_calcium_current_f_gate
  values: f = 0.998822, inact_shift = -5 millivolt
  f_inf = 1 / (1 + exp((V - (-24 + inact_shift)) / 6.31))
  tau_f = 0.01 + 0.1539 * exp((-(V + 40)^2) / 185.67)
  d(f)/dtime = (f_inf - f) / tau_f
Component L_type_calcium_current_f2_gate
  values: f2 = 0.998815, inact_shift = -5 millivolt
  f2_inf = 1 / (1 + exp((V - (-24 + inact_shift)) / 6.31))
  tau_f2 = 0.06 + 0.48076 * 2.25 * exp((-(V - (-40))^2) / 138.04)
  d(f2)/dtime = (f2_inf - f2) / tau_f2
Component transient_outward_potassium_current
  values: g_to = 0.02 microS
  i_to = g_to * r * (0.45 * q_fast + 0.55 * q_slow) * (V - E_K)
  E_K = RTONF * ln(Kc / Ki)
Component transient_outward_potassium_current_r_gate
  values: r = 0.00802881
  d(r)/dtime = (r_infinity - r) / tau_r
  r_infinity = 1 / (1 + exp((V - 7.44) / (-16.4)))
  tau_r = 0.000596 + 0.003118 / (1.037 * exp(0.09 * (V + 30.61)) + 0.396 * exp((-0.12) * (V + 23.84)))
Component transient_outward_potassium_current_qfast_gate
  values: q_fast = 0.995494
  d(q_fast)/dtime = (qfast_infinity - q_fast) / tau_qfast
  qfast_infinity = 1 / (1 + exp((V + 33.8) / 6.12))
  tau_qfast = 0.01266 + 4.72716 / (1 + exp((V + 154.5) / 23.96))
Component transient_outward_potassium_current_qslow_gate
  values: q_slow = 0.547967
  d(q_slow)/dtime = (qslow_infinity - q_slow) / tau_qslow
  qslow_infinity = 1 / (1 + exp((V + 33.8) / 6.12))
  tau_qslow = 0.1 + 4 * exp((-(V + 65)^2) / 500)
Component sustained_outward_potassium_current
  values: E_st = -37.4 millivolt, g_st = 0 microS
  i_st = g_st * qa * qi * (V - E_st)
Component sustained_outward_potassium_current_qa_gate
  values: qa = 0.0758461
  d(qa)/dtime = (qa_infinity - qa) / tau_qa
  qa_infinity = 1 / (1 + exp((V - (-49.1)) / (-8.98)))
  alpha_qa = 1 / (0.15 * exp((-V) / 11) + 0.2 * exp((-V) / 700))
  beta_qa = 1 / (16 * exp(V / 8) + 15 * exp(V / 50))
  tau_qa = 0.001 / (alpha_qa + beta_qa)
Component sustained_outward_potassium_current_qi_gate
  values: qi = 0.943346
  d(qi)/dtime = (qi_infinity - qi) / tau_qi
  alpha_qi = 0.1504 / (3100 * exp(V / 13) + 700 * exp(V / 70))
  beta_qi = 0.1504 / (95 * exp((-V) / 10) + 50 * exp((-V) / 700)) + 0.000229 / (1 + exp((-V) / 5))
  qi_infinity = alpha_qi / (alpha_qi + beta_qi)
  tau_qi = 0.001 / (alpha_qi + beta_qi)
Component acetylcholine_sensitive_current
  values: g_ACh_max = 0.0198 microS, ACh = 0 millimolar, K_ACh = 0.00035 millimolar
  g_ACh = g_ACh_max * achf * achs * ACh^1.5 / (K_ACh^1.5 + ACh^1.5)
  i_ACh = g_ACh * Kc / (10 + Kc) * (V - E_K) / (1 + exp((V - E_K - 140) / (2.5 * RTONF)))
Component acetylcholine_sensitive_current_achf_gate
  values: achf = 0.760266, alpha_achf = 73.1 per second
  beta_achf = 120 / (1 + exp((-(V + 50)) / 15))
  d(achf)/dtime = alpha_achf * (1 - achf) - beta_achf * achf
Component acetylcholine_sensitive_current_achs_gate
  values: achs = 0.764665, alpha_achs = 3.7 per second
  beta_achs = 5.82 / (1 + exp((-(V + 50)) / 15))
  d(achs)/dtime = alpha_achs * (1 - achs) - beta_achs * achs
Component extracellular_sodium_concentration
  values: Nao = 140 millimolar
Component intracellular_sodium_concentration
  values: Nai = 8 millimolar
Component extracellular_calcium_concentration
  values: Cao = 2 millimolar
Component intracellular_calcium_concentration
  values: Cai = 3.1043e-05 millimolar, Casub = 2.86963e-05 millimolar, V_cell = 4.39823e-06 micrometre3, Ca_up = 0.667221 millimolar, Ca_rel = 0.557459 millimolar, P_rel = 1805.6 per second, K_up = 0.0006 millimolar, tau_tr = 0.06 second, f_TC = 0.00615578, f_TMC = 0.112201, f_TMM = 0.784309, f_CMi = 0.0128957, f_CMs = 0.0119202, f_CQ = 0.400684, f_CSL = 8.91124e-06
  i_diff = (Casub - Cai) / 4e-05
  i_up = 5 / (1 + K_up / Cai)
  i_tr = (Ca_up - Ca_rel) / tau_tr
  i_rel = P_rel * (Ca_rel - Casub) / (1 + (0.0012 / Casub)^2)
  d(Ca_up)/dtime = i_up - i_tr * V_rel / V_up
  V_up = 0.0116 * V_cell
  d(Ca_rel)/dtime = i_tr - i_rel - 10 * diff_f_CQ
  V_rel = 0.0012 * V_cell
  d(Cai)/dtime = (i_diff * V_sub - i_up * V_up) / Vi - (0.045 * diff_f_CMi + 0.031 * diff_f_TC + 0.062 * diff_f_TMC)
  d(Casub)/dtime = ((-(i_CaL - 2 * i_NaCa)) / (2 * F) + i_rel * V_rel) / V_sub - i_diff - 0.045 * diff_f_CMs - 0.031 / 1.2 * diff_f_CSL
  Vi = 0.46 * V_cell - V_sub
  V_sub = 0.01 * V_cell
  diff_f_TC = 88800 * Cai * (1 - f_TC) - 446 * f_TC
  d(f_TC)/dtime = diff_f_TC
  diff_f_TMC = 227700 * Cai * (1 - f_TMC - f_TMM) - 7.51 * f_TMC
  d(f_TMC)/dtime = diff_f_TMC
  diff_f_TMM = 2277 * 2.5 * (1 - f_TMC - f_TMM) - 751 * f_TMM
  d(f_TMM)/dtime = diff_f_TMM
  diff_f_CMi = 227700 * Cai * (1 - f_CMi) - 542 * f_CMi
  d(f_CMi)/dtime = diff_f_CMi
  diff_f_CMs = 227700 * Casub * (1 - f_CMs) - 542 * f_CMs
  d(f_CMs)/dtime = diff_f_CMs
  diff_f_CQ = 534 * Ca_rel * (1 - f_CQ) - 445 * f_CQ
  d(f_CQ)/dtime = diff_f_CQ
  diff_f_CSL = 0.001 * (115 * Casub * (1 - f_CSL) - 1000 * f_CSL)
  d(f_CSL)/dtime = diff_f_CSL
Component extracellular_potassium_concentration
  values: Kc = 5.4 millimolar
Component intracellular_potassium_concentration
  values: Ki = 140 millimolar

This is One-dimensional mathematical model of the atrioventricular node including atrio-nodal, nodal, and nodal-his cells (CellML model, repository CardiacModelling/ical-model-review).

Publication: PMID 19843444

This CellML model runs in both COR and PCEnv to reproduce the published results. The units have been checked and they balance. This version of the CellML model represents the atrio-nodal (AN) cell. The CellML model has been based on both the published paper and the original C++ code.
ABSTRACT: Mathematical models are a repository of knowledge as well as research and teaching tools. Although action potential models have been developed for most regions of the heart, there is no model for the atrioventricular node (AVN). We have developed action potential models for single atrio-nodal, nodal, and nodal-His cells. The models have the same action potential shapes and refractoriness as observed in experiments. Using these models, together with models for the sinoatrial node (SAN) and atrial muscle, we have developed a one-dimensional (1D) multicellular model including the SAN and AVN. The multicellular model has slow and fast pathways into the AVN and using it we have analyzed the rich behavior of the AVN. Under normal conditions, action potentials were initiated in the SAN center and then propagated through the atrium and AVN. The relationship between the AVN conduction time and the timing of a premature stimulus (conduction curve) is consistent with experimental data. After premature stimulation, atrioventricular nodal reentry could occur. After slow pathway ablation or block of the L-type Ca(2+) current, atrioventricular nodal reentry was abolished. During atrial fibrillation, the AVN limited the number of action potentials transmitted to the ventricle. In the absence of SAN pacemaking, the inferior nodal extension acted as the pacemaker. In conclusion, we have developed what we believe is the first detailed mathematical model of the AVN and it shows the typical physiological and pathophysiological characteristics of the tissue. The model can be used as a tool to analyze the complex structure and behavior of the AVN.
The original paper reference is cited below:
One-dimensional mathematical model of the atrioventricular node including atrio-nodal, nodal, and nodal-his cells, S. Inada, J.C. Hancox, H. Zhang and M.R. Boyett, 2009, Biophysical Journal, 97, 2117-2127. PubMed ID: 19843444